A human disease entry

Genes:
  SUZ12 (SUZ12 polycomb repressive complex 2 subunit)

Networks:
  Epigenetic regulation by Polycomb complexes (nt06523)

The disease described above: Imagawa-Matsumoto syndrome
KEGG disease H02522
Category: Congenital malformation

Imagawa-Matsumoto syndrome is a very rare overgrowth syndrome that resembles Weaver syndrome. Mutations in SUZ12 cause this disease. SUZ12 is a core component of polycomb repressive complex 2 (PRC2) along with EZH2 and EED.

Classification:
  Human diseases in ICD-11 classification > 20 Developmental anomalies > Multiple developmental anomalies or syndromes > LD2C  Overgrowth syndromes
  Pathway-based classification of diseases > Cellular process > nt06523  Epigenetic regulation by Polycomb complexes

Cross-references:
  ICD-11: LD2C
  OMIM: 618786

References:
  Imagawa E et al. Novel SUZ12 mutations in Weaver-like syndrome. Clin Genet 94:461-466 (2018) doi:10.1111/cge.13415
  Manor J and Lalani SR. Overgrowth Syndromes-Evaluation, Diagnosis, and Management. Front Pediatr 8:574857 (2020) doi:10.3389/fped.2020.574857
